Reaction: acetoacetyl-CoA [side 1] = acetoacetyl-CoA [side 2]
Mass and charge balanced. Transport between compartments.

The same reaction in each source database:
- ModelSEED: Acetoacetyl-CoA [inside] = Acetoacetyl-CoA [outside]

Names: R_Intracellular_Acetoacetyl_CoA_transport_between_cytosol_and_peroxisome; R_Intracellular_Acetoacetyl_CoA_transport; R_cxTrasport_C00332

Source identifiers: ModelSEED rxn31567
MetaNetX MNXR179890
